Organism: Shewanella denitrificans (strain OS217 / ATCC BAA-1090 / DSM 15013)

Sub-pathway: phosphatidylethanolamine from CDP-diacylglycerol
Step 2 of 2: Phosphatidylserine decarboxylase proenzyme, gene psd (Sden_3214), UniProt Q12J86, EC 4.1.1.65
  a 1,2-diacyl-sn-glycero-3-phospho-L-serine + H(+) = a 1,2-diacyl-sn-glycero-3-phosphoethanolamine + CO2 [RHEA:20828]
  Cofactors: pyruvate
  Location: Cell membrane; Peripheral membrane protein
  Function: Catalyzes the formation of phosphatidylethanolamine (PtdEtn) from phosphatidylserine (PtdSer).
  Evidence for the pathway: by sequence model

Pathway: phosphatidylethanolamine biosynthesis (phospholipid metabolism) in Shewanella denitrificans (strain OS217 / ATCC BAA-1090 / DSM 15013).
